Organism: Enterobacteriales
Source: RegPrecise 3
Regulator type: Transcription factor
Regulation mode: repressor
Genomes: Salmonella typhimurium LT2 (4 genes); Yersinia pestis KIM (3 genes); Erwinia carotovora subsp. atroseptica SCRI1043 (5 genes); Photorhabdus luminescens subsp. laumondii TTO1 (3 genes); Klebsiella pneumoniae subsp. pneumoniae MGH 78578 (4 genes); Citrobacter koseri ATCC BAA-895 (4 genes); Serratia proteamaculans 568 (5 genes); Enterobacter sp. 638 (4 genes); Edwardsiella tarda EIB202 (6 genes); Escherichia coli str. K-12 substr. MG1655 (3 genes); Proteus mirabilis HI4320 (4 genes)
Most common sites: ACGTAACTTTCTTACAT, ATGTAAGAAAATTACAA, TTGTAATTTTCTTACAT, TTGTAATAAAATTACAA, TTGTAATTTTATTACAA, GCGTAATTAAATTTCAG

Regulated gene orthologs, most conserved first:
- zwf (Glucose-6-phosphate 1-dehydrogenase (EC 1.1.1.49)): 11 of 11 genomes (STM1886, y2244, ECA2479, plu2122, KPN_02367, CKO_01113, Spro_2768, Ent638_2421, ETAE_1449, b1852, PMI1157)
- hexR (Central carbohydrate metabolism transcription regulator HexR, RpiR family): 11 of 11 genomes (STM1887, y2245, ECA2480, plu2121, KPN_02368, CKO_01111, Spro_2769, Ent638_2422, ETAE_1448, b1853, PMI1156)
- ybfA (Putative exported protein): 10 of 11 genomes (STM0708, y1267, ECA1344, plu1423, KPN_00718, CKO_02461, Spro_1250, Ent638_1211, b0699, PMI0555)
- pckA (Phosphoenolpyruvate carboxykinase [ATP] (EC 4.1.1.49)): 4 of 11 genomes (STM3500, KPN_03773, CKO_04825, Ent638_3816)
- ppc (Phosphoenolpyruvate carboxylase (EC 4.1.1.31)): 4 of 11 genomes (ECA0187, Spro_4783, ETAE_3484, PMI3227)
- eda (2-dehydro-3-deoxyphosphogluconate aldolase (EC 4.1.2.14)): 3 of 11 genomes (ECA2478, Spro_2767, ETAE_1452)
- pgl (6-phosphogluconolactonase): 1 of 11 genomes (ETAE_1450)
- edd (Phosphogluconate dehydratase (EC 4.2.1.12)): 1 of 11 genomes (ETAE_1451)

Regulog: HexR - Enterobacteriales
Biological process: Central carbohydrate metabolism
Effector: 2-keto-3-deoxy-6-phosphogluconate
Regulator family: RpiR
